gibberellin A15 + 2 reduced [2Fe-2S]-[ferredoxin] + O2 + 2 H(+) = gibberellin A24 + 2 oxidized [2Fe-2S]-[ferredoxin] + 2 H2O
Rhea reaction RHEA:61560

Left side:
- gibberellin A15 [gibberellin A15(2−) (diacid form)]: CHEBI:143956; formula C20H26O5, charge -2; SMILES C=C1C[C@]23C[C@H]1CC[C@H]2[C@]1(CO)CCC[C@@](C)(C(=O)[O-])[C@H]1[C@@H]3C(=O)[O-]
- O2 [dioxygen]: CHEBI:15379; formula O2, charge 0; SMILES O=O
- 2 x reduced [2Fe-2S]-[ferredoxin]: GENERIC:10001; reactive part [2Fe-2S](1+) (CHEBI:33738)
- 2 x H(+) [hydron]: CHEBI:15378; formula H, charge 1; SMILES [H+]
Right side:
- gibberellin A24 [gibberellin A24(2−)]: CHEBI:143957; formula C20H24O5, charge -2; SMILES C=C1C[C@]23C[C@H]1CC[C@H]2[C@]1(C=O)CCC[C@@](C)(C(=O)[O-])[C@H]1[C@@H]3C(=O)[O-]
- 2 x oxidized [2Fe-2S]-[ferredoxin]: GENERIC:10000; reactive part [2Fe-2S](2+) (CHEBI:33737)
- 2 x H2O [water]: CHEBI:15377; formula H2O, charge 0; SMILES O
Reaction SMILES (left to right): [H][C@@]12CC[C@@H]3C[C@]1(CC3=C)[C@@H](C(=O)[O-])[C@@]1([H])[C@@]2(CO)CCC[C@@]1(C)C(=O)[O-].S1[Fe]S[Fe+]1.S1[Fe]S[Fe+]1.O=O.[H+].[H+]>>[H][C@@]12CC[C@@H]3C[C@]1(CC3=C)[C@@H](C(=O)[O-])[C@@]1([H])[C@@]2(C=O)CCC[C@@]1(C)C(=O)[O-].S1[Fe+]S[Fe+]1.S1[Fe+]S[Fe+]1.[H]O[H].[H]O[H]
Status: approved, chemically balanced.
Comment: RHEA:61560 part of RHEA:14585

Literature: PMID:27842068, PMID:29517843, PMID:29875256
